DEFB103A (Homo sapiens): relations recorded in Comparative Toxicogenomics Database
Gene-to-gene relations here were derived automatically, often by joining two papers through a shared chemical. They need not mean that one gene acts on the other.

DEFB103A is affected by CGP 52608 [PMID 28238834]; beta-naphthoflavone [PMID 32858204]; phenobarbital [PMID 19159669]; rotenone [PMID 29955902]; valproic acid [PMID 29154799].
DEFB103A is in a complex with RORA.